Relations of Homo sapiens RSBN1L in Comparative Toxicogenomics Database, through Pathway Commons
Gene-to-gene relations here were derived automatically, often by joining two papers through a shared chemical. They need not mean that one gene acts on the other.

RSBN1L has its state changed by OGA.
RSBN1L is affected by 2-methylcholine [PMID 21179406]; 4,4'-sulfonyldiphenol [PMID 31601247]; FR900359 [PMID 37730182]; Resveratrol [PMID 23557933]; Zinc deficiency [PMID 18593933]; aristolochic acid A [PMID 33212167]; avobenzone [PMID 31016361]; benzo[a]pyrene [PMID 20064835]; benzo[a]pyrene diol epoxide I [PMID 19150397, 20382639]; caffeine [PMID 35688186]; cyclosporin A [PMID 19159671]; enzyme inhibitor [PMID 23301498]; formaldehyde [PMID 20655997]; fulvestrant [PMID 31601247]; leflunomide [PMID 28988120]; nickel atom [PMID 23195993]; paracetamol [PMID 21420995]; urethane [PMID 28818685]; valproic acid [PMID 28001369].